SAMD3 (sterile alpha motif domain containing 3)
Signalling relations curated in SPIKE. Organism: Homo sapiens.

Interacts with: FANCG (IP) [PMID 16189514]